# G6PC1
Type: protein
Organism: Homo sapiens
Identifier: P35575
Protein name: Glucose-6-phosphatase catalytic subunit 1

Curated causal relations that act on it:
metformin (chemical) increases the expression of G6PC1 (indirect).
  Evidence (PMID 17909097; Homo sapiens): In this study, we found that metformin increased shp gene expression via ampk activation and inhibited the expression of the hepatic gluconeogenic genes pepck and g6pase via upregulation of shp.

CREB1 (Cyclic AMP-responsive element-binding protein 1) up-regulates the quantity of G6PC1 by transcriptional regulation.
  Evidence (PMID 26652733; Homo sapiens): Further, CRTC2 is required for the glucocorticoid-associated cooperative mRNA expression of the glucose-6-phosphatase, a rate-limiting enzyme for hepatic gluconeogenesis, by facilitating the attraction of GR and itself to its promoter region already occupied by CREB

CRTC2 (CREB-regulated transcription coactivator 2) up-regulates the quantity of G6PC1 by transcriptional regulation.
  Evidence (PMID 26652733; Homo sapiens): Further, CRTC2 is required for the glucocorticoid-associated cooperative mRNA expression of the glucose-6-phosphatase, a rate-limiting enzyme for hepatic gluconeogenesis, by facilitating the attraction of GR and itself to its promoter region already occupied by CREB

FOXO (protein family: FOXO6, FOXO3, FOXO4, FOXO1) increases the expression of G6PC1 by transcriptional regulation (indirect).
  Evidence (PMID 18805788; Homo sapiens): In the gk gene regulation, foxo1 represses hnf-4-potentiated transcription of the gene, whereas it synergizes with hnf-4 in activating the g6pase gene transcription.
  Evidence (PMID 16308421; Homo sapiens): In the gk gene regulation, foxo1 represses hnf-4-potentiated transcription of the gene, whereas it synergizes with hnf-4 in activating the g6pase gene transcription.
  Evidence (PMID 22521266; Homo sapiens): In the gk gene regulation, foxo1 represses hnf-4-potentiated transcription of the gene, whereas it synergizes with hnf-4 in activating the g6pase gene transcription.
  Evidence (PMID 20577053; Homo sapiens): In the gk gene regulation, foxo1 represses hnf-4-potentiated transcription of the gene, whereas it synergizes with hnf-4 in activating the g6pase gene transcription.

FOXO1 (Forkhead box protein O1) increases the expression of G6PC1 by transcriptional regulation (indirect).
  Evidence (PMID 22521266; Homo sapiens): In the gk gene regulation, foxo1 represses hnf-4-potentiated transcription of the gene, whereas it synergizes with hnf-4 in activating the g6pase gene transcription.
  Evidence (PMID 18805788; Homo sapiens): In the gk gene regulation, foxo1 represses hnf-4-potentiated transcription of the gene, whereas it synergizes with hnf-4 in activating the g6pase gene transcription.
  Evidence (PMID 16308421; Homo sapiens): In the gk gene regulation, foxo1 represses hnf-4-potentiated transcription of the gene, whereas it synergizes with hnf-4 in activating the g6pase gene transcription.
  Evidence (PMID 20577053; Homo sapiens): In the gk gene regulation, foxo1 represses hnf-4-potentiated transcription of the gene, whereas it synergizes with hnf-4 in activating the g6pase gene transcription.

HNF4A (Hepatocyte nuclear factor 4-alpha) increases the expression of G6PC1 by transcriptional regulation (indirect).
  Evidence (PMID 20577053; Homo sapiens): In the gk gene regulation, foxo1 represses hnf-4-potentiated transcription of the gene, whereas it synergizes with hnf-4 in activating the g6pase gene transcription.
  Evidence (PMID 16308421; Homo sapiens): In the gk gene regulation, foxo1 represses hnf-4-potentiated transcription of the gene, whereas it synergizes with hnf-4 in activating the g6pase gene transcription.
  Evidence (PMID 18805788; Homo sapiens): In the gk gene regulation, foxo1 represses hnf-4-potentiated transcription of the gene, whereas it synergizes with hnf-4 in activating the g6pase gene transcription.

NR0B2 (Nuclear receptor subfamily 0 group B member 2) increases the expression of G6PC1 by transcriptional regulation (indirect).
  Evidence (PMID 17909097; Homo sapiens): As shown in fig. 3a, metformin (0.5 to 2 mmol/l) induced shp gene expression and repressed the camp/dex-induced expression of pepck and g6pase in a dose-dependent manner in h4iie cells

NR3C1 (Glucocorticoid receptor) up-regulates the quantity of G6PC1 by transcriptional regulation.
  Evidence (PMID 26652733; Homo sapiens): Further, CRTC2 is required for the glucocorticoid-associated cooperative mRNA expression of the glucose-6-phosphatase, a rate-limiting enzyme for hepatic gluconeogenesis, by facilitating the attraction of GR and itself to its promoter region already occupied by CREB

PRKAA1 (5'-AMP-activated protein kinase catalytic subunit alpha-1) represses the expression of G6PC1 by transcriptional regulation (indirect).
  Evidence (PMID 21892142; Homo sapiens): Collectively, these findings suggest ampk suppresses glucose production through two transcriptional effects:reduced expression of creb targets via crtc inactivation and reduced expression of foxo target genes via class iia hdac inactivation